SynGO synapse annotation of Dgkq
GO-CAM causal activity model. Organism: Mus musculus.
Rationale: DGKθ KD and KO negatively affects SV endocytosis (measured with synaptophysin-pHluorin) in cultured rat neurons (Fig.2) and in mouse neurons (Fig.4). The DGK activity in brain of DGKθ KO mice is reduced (Fig.3) and this activity is essential to rescue the SV recycling phenotype (Fig.4). Note: DGKθ is a lipid metabolazing enzyme that may change the properties of the plasma membrane.Since not addressed specifically in this paper, I refrain from linking this molecular function of DGKtheta to SV recycling.. Experimental description: From personal communication with the author: Fig.2: rat neurons Fig.3/4; mouse species Over-expressed DGKtheta is of human species. 31/10/2017 Pim - Based on the mouse KO data I approve annotation to mouse species. Rat protein annotation can also be made based on Fig.2.

Annotated activities:
1. activity of Dgkq [PMID 26748701]
   part of: regulation of synaptic vesicle endocytosis (occurs in glutamatergic synapse (part of cerebral cortex)) [PMID 26748701]

Gene products: Dgkq